dinitrosopentamethylenetetramine
Rattus norvegicus, Comparative Toxicogenomics Database, MeSH C007499

Effects on cell and tissue processes:
- dinitrosopentamethylenetetramine results in decreased organ growth, in Kidney (PMID 28321044)
